Receptor: SLC7A3
Organism: Homo sapiens
Protein name: Cationic amino acid transporter 3

Ligands in cell-cell communication lists:
- L-Arginine: listed by MEBOCOST; metabolite transporter
- L-Lysine: listed by MEBOCOST; metabolite transporter
- Ornithine: listed by MEBOCOST; metabolite transporter